(Gal)1 (Glc)2
KEGG glycan G03409

Properties:
  Mass: 504.4
  Composition: (Gal)1 (Glc)2

Cross-references:
  CCSD
  GlyTouCan: G82455WQ
  JCGGDB: JCGG-STR025288
